Amplification and propagation of coagulation cascade (part 1 of 2)

Organism: Homo sapiens
Source: Reactome R-HSA-9769743

Part of: Coagulation pathway

The amplification and propagation phases of coagulation are characterized by the production of large amounts of activated coagulation factors, accompanied by platelet activation. This leads to a substantial burst of thrombin generation on the surfaces of platelet membranes (reviewed by Hoffman M & Monroe DM, 2001; Hoffman M, 2003; Smith SA, 2009; O'Donnell JS et al., 2019; Preston RJS et al., 2019).
During the amplification phase, a small amount of thrombin (FIIa) produced during the tissue factor (TF)-mediated initiation phase facilitates further coagulation. On the platelet surface, thrombin activates coagulation factors XI (FXI), VIII (FVIII), and V (FV). Activated FXI (FXIa) converts factor IX (FIX) into its active form (FIXa), which then associates with the cofactor FVIIIa. The resulting FIXa:FVIIIa complex, known as the tenase complex, activates factor X (FX) to FXa. FXa subsequently binds to FVa, forming the FXa:FVa complex, also called prothrombinase. The prothrombinase complex converts prothrombin to thrombin, which in turn cleaves and activates additional FXI, FVIII, and FV, creating positive feedback loops (O'Donnell JS et al., 2019; Preston RJS et al., 2019).
Thrombin also interacts with platelet surface receptors, such as protease-activated receptors (PARs), contributing to platelet activation, degranulation, and the recruitment of additional platelets to the injury site. Activated platelets aggregate, forming a platelet plug (Swieringa F et al., 2018; Sang Y et al., 2021). Procoagulant platelets further release clotting factors and expose phosphatidylserine (PS) on their cell membranes, providing surfaces for coagulation factors and promoting the assembly of the tenase (FIXa:FVIIIa) and prothrombinase (FXa:FVa) complexes (Lentz BR 2003; Swieringa F et al., 2018; Sang Y et al., 2021; Majumder R 2022). This generates large amounts of thrombin through FXa:FVa-catalyzed two-site cleavage of prothrombin (FII). While thrombin generation primarily occurs on the surfaces of activated platelets, other PS-bearing cells, such as leukocytes and endothelial cells, may also contribute (Zhang Y et al., 2016; Tong D et al., 2018).
Thrombin produced during the amplification and propagation phases converts soluble fibrinogen into fibrin monomers, which polymerize to form insoluble fibrin fibers. Thrombin also activates FXIIIa, which cross-links fibrin fibers, stabilizing the thrombus (reviewed by Hoffman M & Monroe DM, 2001; Hoffman M, 2003; Roberts HR et al., 2006; Smith SA, 2009; O'Donnell JS et al., 2019; Preston RJS et al., 2019).
Evidence (PubMed): 29332224, 30046749, 19691581, 12814644, 11434702, 30919939, 32682574, 36098799, 26513704, 16673264, 30906986, 14697207

Steps, following the curated links (steps without a link are placed after those that make their inputs), 15 in all:

Reaction 1: FVIII is secreted
Coagulation factor VIII (FVIII) is a large glycoprotein of 2351 aminoacids with a discrete domain structure: A1-A2-B-A3-C1-C2 (Wood WI et al. 1984; Vehar GA et al. 1984; Toole JJ et al. 1984). FVIII is synthesized by various tissues, including liver, kidney, and spleen, as an inactive single-chain protein of approximately 293 kDa (Wion KL et al. 1985; Levinson B et al. 1992). Primary human liver sinusoidal endothelial cells (LSECs), blood outgrowth endothelial cells (BOEC), glomerular microvascular endothelial cells (GMVECs) and umbilical vein endothelial cells (HUVECs) were found to produce the FVIII protein, store it in Weibel-Palade bodies (WPB), and secrete in response to EC stimulation (van den Biggelaar M et al. 2009; Shahani T et al. 2014; Turner NA & Moake JL 2015). These findings are in agreement with the reports on the FVIII synthesis in human cultured ECs and in mice suggesting that ECs are the predominant source of plasma FVIII (Jacquemin M et al. 2006; Shahani T et al. 2010; Fahs SA et al. 2014). Evidence on the post-translational processing and secretion of FVIII has been generated from expression of the FVIII complementary DNA (cDNA) in transfected mammalian cells, such as Chinese hamster ovary (CHO), African green monkey kidney (COS-1), HeLa and the human hepatic SK-HEP1cell lines (Pipe SW et al. 1998; Herlitschka SE et al. 1998). Upon synthesis, FVIII is translocated into the lumen of the endoplasmic reticulum (ER), where it undergoes extensive processing including cleavage of a signal peptide and N-linked glycosylation at asparagine residues (Kaufman RJ et al. 1988, 1997; Kaufman RJ 1998). In the ER lumen of mammalian cells FVIII interacts with the protein chaperones calnexin (CNX), calreticulin (CRT), and immunoglobulin-binding protein (BiP or GRP78) that facilitate proper folding of proteins prior to trafficking to the Golgi compartment (Marquette KA et al. 1995; Swaroop M et al. 1997; Pipe SW et al. 1998; Kaufman RJ et al. 1997; Kaufman RJ 1998). Trafficking from the ER to the Golgi compartment is facilitated by LMAN1 and multiple combined factor deficiency 2 (MCFD2) cargo receptor complex (Zhang B et al. 2005; Zheng, C et al. 2010, 2013). Within the Golgi apparatus, FVIII is subject to further processing, including modification of the N-linked oligosaccharides to complex-type structures, O-linked glycosylation, and sulfation of specific Tyr-residues (Michnick DA et al. 1994; Kaufman RJ 1998). In addition, factor VIII is among the many proteins that undergoes intracellular proteolysis. Upon secretion from the cell, FVIII is cleaved at two sites in the B-domain to form a heterodimer consisting of the heavy chain containing the A1-A2-B domains in a metal ion-dependent complex with the light chain consisting of the A3-C1-C2 domains (Kaufman RJ et al. 1997; Kaufman RJ 1998). In the plasma, FVIII is stabilized through interaction with von Willebrand factor (Weiss HJ et al. 1977; Kaufman RJ et al. 1988; Chiu PL et al. 2015). Upon damage to blood vessel walls, thrombin cleaves FVIII and releases the B-domain to form an active FVIII heterotrimer (A1:A2:A3-C1-C2) that binds activated coagulation factor IX on the surface of platelet phospholipid to form the active factor Xase complex (Ahmad SS et al. 2003; Panteleev MA et al. 2006). This complex efficiently cleaves factor X to its active form, which activates prothrombin and leads to the formation of a stable fibrin clot. After conversion into its active conformation, and participation in the factor X activating complex, activated factor VIII rapidly looses its activity (Kaufman RJ et al. 1988; Lenting PJ et al. 1998). This process is governed by both enzymatic degradation and subunit dissociation. At the cellular level the FVIII expression is limited. Inefficient secretion of FVIII is caused by repression at the level of transcription (Lynch CM et al. 1993; Hoeben RC et al. 1995). In addition, a significant portion of the primary translation product is misfolded and ultimately degraded and FVIII is retained within ER through interaction with various ER chaperones including BiP (Marquette KA et al. 1995; Tagliavacca L et al. 2000). Mutations in the F8 gene often result in diminished or inactive plasma factor VIII protein and are the molecular genetic cause of the monogenic, X-linked, bleeding disorder hemophilia A (Al-Allaf FA et al. 2017; Castaman G & Matino D 2019).
Inputs: F8 precursor [endoplasmic reticulum lumen]
Outputs: factor VIII [extracellular region]
Where:
  factor VIII = complex of F8(20-1332), F8(1668-2351)
Evidence (PubMed): 8338874, 1427887, 6438527, 20351306, 28270892, 9607108, 12871539, 6438526, 19336741, 31399527, 23709226, 7730335, 3932885, 3129422, 16569771, 9525969, 24705491, 6438528, 15886209, 9684335, 17621, 9834200, 20817851, 9305856, 9657426, 26065652, 26473492, 7727775, 8051097, 24118899, 16326897, 10684647
Next: step 2
Leads on, in another pathway, to: FVIII is cleaved to generate FVIIIa (TF:FVIIa:FXa catalyst) (in Initiation of coagulation cascade)

Reaction 2: factor VIII + von Willebrand factor multimer -> factor VIII:von Willibrand factor multimer
Factor VIII (FVIII) binds to von Willebrand factor (vWF) to form a complex (Lollal P et al. 1988; Leyte A et al. 1989; Vlot et al. 1995). Antibody inhibition data, site-directed deletion and mutagenesis studies suggest that the acidic subdomain a3, C1 & C2 domains of the FVIII light chain together control high affinity binding to vWF (Foster PA et al. 1988; Leyte A et al. 1989, 1991; Shima M et al. 1993; Saenko EL et al. 1994; Saenko EL & Scandella D 1997; Jacquemin M et al. 2000). Structural studies using negative stain electron microscopy (EM) and hydrogen-deuterium exchange mass spectrometry (HDX-MS) have revealed that the TIL’ domain of vWF interacts with the C1 domain of FVIII, the E’ domain of vWF bridges the TIL’ and D3 domains of vWF, whereas the D3 domain of vWF interacts with the C1 and C2 domains of FVIII (Yee A et al. 2015; Chiu PL et al. 2015). In addition, HDX-MS experiments showed that the FVIII a3 subdomain residues V1689-D1697 are directly involved in the interaction (Chiu PL et al. 2015). A combination of NMR spectroscopy and isothermal titration calorimetry (ITC) confirmed direct interaction between the a3 region of FVIII and the TIL’ domain of VWF mapping it to the residues in the two β-sheet regions on the VWF TIL’ domain (Dagil L et al. 2019). Further, tyrosine sulfation at residue 1699 is required for the interaction of FVIII with vWF (Leyte A et al. 1991). In the absence of sulfation at Y1699 in FVIII, the affinity for vWF was reduced by 5-fold (Leyte A et al. 1991). The nuclear magnetic resonance (NMR) spectrum studies of the complex between FVIII and vWF showed significantly larger residue-specific chemical shift changes when Y1699 was sulfated further highlighting the importance of FVIII sulfation at Y1699 for the binding affinity to vWF (Dagil L et al. 2019). The significance of the sulfation of FVIII at Y1699 in vivo is made evident by the presence of a Y1699F mutation that causes a moderate hemophilia A, likely due to reduced interaction with vWF and decreased plasma half-life (van den Biggelaar M et al. 2011). The vWF stabilizes FVIII, which otherwise has a very short half-life in the blood stream (Kaufman RJ et al. 1988). The interaction of FVIII with vWF allows thrombin to activate the bound FVIII and impedes cleavage of the molecules of nonactivated FVIII by the proteases FXa and activated protein C (APC) (Hamer RJ et al. 1987; Hill-Eubanks DC & Lollar P 1990; Koedam JA et al. 1990; Nogami K et al. 2002). Furthermore, vWF prevents the nonspecific binding of FVIII to the membranes of activated human platelets (Nesheim M et al. 1991; Li X & Gabriel DA 1997).
Factor VIII is a heterodimer containing a heavy and a light polypeptide chain, generated by the proteolytic cleavage of a single large precursor polypeptide (Vehar et al. 1984). Several forms of the heavy chain are found in vivo, all functionally the same but differing in the amount of the B domain removed by proteolysis. The single form annotated here is the shortest one (Eaton et al. 1986; Hill-Eubanks et al. 1989).
In vitro, vWF facilitates the association of FVIII chains and the retention of procoagulant activity in the conditioned medium of cells producing FVIII (Kaufman RJ et al. 1988; Wise RJ et al. 1991). Similar data have been obtained for re-association of FVIII chains in solution (Fay PJ 1988). In vitro, von Willebrand factor (Titani et al. 1986) can form complexes with factor VIII with a 1:1 stoichiometry. The complexes that form in vivo, however, involve large multimers of von Willebrand factor and varied, but always low, proportions of factor VIII (Vlot et al. 1995). A stoichiometry of one molecule of factor VIII associated with 50 of von Willebrand factor is typical in vivo, and is used here to annotate the factor VIII:von Willebrand factor complex.
Inputs: factor VIII + von Willebrand factor multimer
Outputs: factor VIII:von Willebrand factor multimer
Takes place in: extracellular region
Where:
  von Willebrand factor multimer = complex of 50 VWF(764-2813)
  factor VIII:von Willebrand factor multimer = complex of factor VIII, 50 VWF(764-2813)
Evidence (PubMed): 2895765, 26065653, 2494987, 6438527, 3113951, 2110896, 3134349, 2505252, 3524673, 7682339, 9218428, 3129422, 31349985, 7756647, 1917924, 10607698, 9271507, 7512568, 3129993, 1939217, 2120219, 21909383, 1898735, 26065652, 12010799, 3082357
Next: step 12
Leads on, in another pathway, to: F8 variant is not cleaved by thrombin (in Defective F8 cleavage by thrombin)

Reaction 3: FIX is secreted
Coagulation Factor IX (FIX) is synthesized by hepatocytes (Yoshitake et al., 1985; Kurachi & Kurachi, 1995). The nascent FIX protein consists of a pre-sequence (28 amino acids), a pro-sequence (18 amino acids), and a mature peptide (415 amino acids), resulting in a total length of 461 amino acids (Yoshitake et al., 1985; Kurachi & Kurachi, 1995; Andersson et al., 1975; Anson et al., 1984). The pre-sequence (signal sequence) facilitates FIX secretion, while the pro-sequence serves as a binding domain for the vitamin K-dependent (VKD) γ-glutamyl carboxylase (GGCX) (Fryklund et al., 1976; Galeffi & Brownlee, 1987; Lingenfelter & Berkner, 1996; Stanley et al., 1998). GGCX, an integral membrane protein in the endoplasmic reticulum (ER) of hepatocytes, carboxylates specific glutamic acid residues within the adjacent Gla domain of FIX (Fryklund et al., 1976; Galeffi & Brownlee, 1987; Hao et al., 2020). During γ-carboxylation, vitamin K hydroquinone is oxidized to vitamin K 2,3-epoxide, and a carboxyl group is added to a glutamic acid residue (Wallin et al., 2002). In its native state, the Gla domain of FIX contains 12 glutamic acid residues; 10 of these residues are conserved across all VKD proteins, while the remaining two are unique to FIX (Gillis et al., 1997). FIX undergoes additional post-translational modifications, including N- and O-linked glycosylation, sulfation, phosphorylation, and hydroxylation, primarily in the ER and Golgi apparatus (reviewed by Zacchi et al., 2021). In the ER, a coordinated network of molecular chaperones and lectins, such as calreticulin (CRT) and calnexin (CNX), ensures proper protein folding and quality control. The unfolded protein response (UPR) induces chaperones like glucose-regulated protein GRP78/BiP to prevent protein aggregation. GRP78/BiP and CRT were found to co-immunoprecipitate with FIX in human hepatocellular carcinoma (HepG2) cell lysates expressing FIX (Enjolras et al., 2004). In the Golgi apparatus, the propeptide (amino acids 29–46) of FIX is cleaved by paired basic amino acid cleaving enzyme (PACE) (Wasley et al., 1993). This cleavage facilitates the formation of (Ca2+)-induced secondary and tertiary structures in the Gla domain, which are essential for FIX activity (Pipe, 2008). The mature FIX is secreted as an inactive 57kDa zymogen form (47-461). Its domains are defined by structure and function: the Gla domain mediates interaction with phospholipid surfaces, two epidermal growth factor (EGF)-like domains are critical for binding factor VIIIa, the activation peptide is released during proteolytic activation, and the serine protease domain enables catalytic activity (Pipe, 2008; Yoshitake et al., 1985; Di Scipio et al., 1977; Rees et al., 1988; Freedman et al., 1995). Secreted factor IX (FIX) exists in two primary pools: plasma-circulating FIX and extravascular FIX. Plasma FIX contributes to the coagulation cascade upon activation at sites of vascular injury. Extravascular FIX, found outside the bloodstream, binds specifically and reversibly to type IV collagen, a major structural component of the endothelial basement membrane (reviewed by Feng et al., 2013; Mann et al., 2021). This interaction is mediated by the N-terminal region of the Gla domain of FIX and occurs with high affinity (~5 nM) (Cheung et al., 1992; 1996; Wolberg et al., 1997; Gui et al., 2002). The binding of FIX to type IV collagen is believed to create an extravascular reservoir, ensuring the availability of FIX at hemostatically active sites (Cloesmeijer et al., 2024). Evidence from in vivo models of hemostasis and thrombosis further supports the critical role of extravascular FIX in hemostatic processes (Machado et al., 2023; Leuci et al., 2024)
FIX activation involves proteolytic cleavage at two sites: R191 (α-cleavage) and R226 (β-cleavage) (Di Scipio et al., 1978; Zögg & Brandstetter, 2009). Activated FIX comprises an N-terminal light chain and a C-terminal heavy chain held together by a disulfide bond between C178 and C335 (Di Scipio et al., 1978; Zögg & Brandstetter, 2009).
Inputs: F9(29-461) [endoplasmic reticulum lumen]
Outputs: 12xCbxE-3D-F9(47-461) [extracellular region]
Where:
  12xCbxE-3D-F9(47-461): with L-gamma-carboxyglutamic acid at 86, L-gamma-carboxyglutamic acid at 82, L-gamma-carboxyglutamic acid at 79, L-gamma-carboxyglutamic acid at 76, L-gamma-carboxyglutamic acid at 73, L-gamma-carboxyglutamic acid at 72, L-gamma-carboxyglutamic acid at 67, L-gamma-carboxyglutamic acid at 66, L-gamma-carboxyglutamic acid at 63, L-gamma-carboxyglutamic acid at 61, L-gamma-carboxyglutamic acid at 54, L-gamma-carboxyglutamic acid at 53, (2S,3R)-3-hydroxyaspartic acid at 110
Evidence (PubMed): 2994716, 3733688, 9201971, 39285704, 6329734, 1278421, 7667813, 8148489, 659613, 8855310, 38072379, 1188846, 1400370, 8679578, 9007991, 15219198, 12070021, 7547952, 24112220, 9748333, 8473289, 33780107, 20004170, 836809, 3262057, 18449413, 33758337, 3684602, 12617985, 31624106, 37164314
Next: step 6
Leads on, in another pathway, to: TF:FVIIa converts FX to FXa (in Initiation of coagulation cascade); activation of factor IX (kallikrein catalyst) (in FXIIa, PKa activate coagulation factors)

Reaction 4: factor XI + platelet glycoprotein (GP) Ib:IX:V complex -> factor XI:platelet glycoprotein (GP) Ib:IX:V complex
This Reactome event describes factor XI (FXI) binding to the glycoprotein Ib complex (GPIb:IX:V, GP1BA:GP1BB:GP9:GP5) on the platelet surface. Specifically, the A3 domain of FXI binds to the leucine-rich repeat in the NH2-terminal of GPIbα (GP1BA), facilitating FXI-platelet association (Baglia FA et al., 2004a, b). Supporting evidence from studies using angiotensin II–infused mice demonstrates that GPIbα-dependent, platelet-localized FXI is essential for thrombin-FXIa feedback activation in vivo (Kossmann S et al., 2017).
Plasma FXI, encoded by the F11 gene, circulates as an inactive homodimeric zymogen, with its subunits stabilized by disulfide bonds (Wu W et al., 2008; Mohammed BM et al., 2018). Unlike other vitamin K-dependent clotting factors, FXI lacks the gamma-carboxyglutamic acid (Gla) domain, a calcium-binding domain essential for a binding to phospholipid membranes. Instead, FXI associates with cell surfaces through receptor-mediated interactions. On the cell surface, FXI is converted to activated factor XI (FXIa) through proteolytic cleavage at Arg387-Ile388 within its protease domain. In the body, this reaction occurs primarily on the surfaces of activated platelets via interactions between FXI and platelet receptors, including glycoprotein Ib (GPIb:IX:V) complex, glycoprotein IV (CD36), and apolipoprotein E receptor 2 (ApoER2) (Greengard JS et al. 1986; Baird TR and Walsh PN 2002; Baglia FA et al., 2004a, b; White-Adams TC et al., 2009; Emsley J et al., 2010; Kossmann S et al., 2017; Mohammed BM et al., 2018; Reitsma SE et al., 2021). Binding to the platelet surface appears to shield FXIa from inactivation by platelet-derived inhibitors (Reitsma SE et al., 2021). Studies showed that while FXI and FXIa can interact with endothelial cell (EC) surface via high molecular weight kininogen (HMWK) or directly in its absence, these interactions do not significantly contribute to thrombin generation (Shariat-Madar Z et al., 2001; Mahdi F et al., 2003; Puy C et al., 2024, reviewed by Pathak M et al., 2018; Lira AL et al., 2024). Additionally, FXI can also be activated upon binding to negatively charged surfaces, such as polyphosphate secreted from the dense granules of activated platelets (Choi SH et al., 2011; Geng Y et al., 2013).
Inputs: factor XI [extracellular region] + GPIb-IX-V [plasma membrane]
Outputs: factor XI:GPIb-IX-V complex [plasma membrane]
Where:
  factor XI = complex of 2 factor XI monomer (F11)
  GPIb-IX-V = complex of 2 GPIb, GP5, 2 GP9
  GPIb = complex of 2 GP1BB, GP1BA
  factor XI:GPIb-IX-V complex = complex of GPIb-IX-V, factor XI
Evidence (PubMed): 3017409, 39158072, 29619369, 12167623, 19661487, 24118982, 18441012, 11307829, 36940715, 20110423, 12944405, 15317813, 33471623, 21976677, 29223926, 15375170, 28148841
Next: step 5
Leads on, in another pathway, to: factor XI:platelet glycoprotein (GP) Ib:IX:V complex -> factor XIa:platelet glycoprotein (GP) Ib:IX:V complex (XIIa catalyst) (in FXIIa, PKa activate coagulation factors)

Reaction 5: factor XI:platelet glycoprotein (GP) Ib:IX:V complex -> factor XIa:platelet glycoprotein (GP) Ib:IX:V complex (thrombin catalyst)
This Reactome event describes thrombin-catalyzed cleavage of factor XI (FXI) bound to the glycoprotein Ib (GPIb, GPIb:V:IX) complex on the platelet surface based on studies detailing the mechanism of thrombin-FXI interaction (Wu W et al., 2008; Shearin S & Venkateswarlu D 2022; Lakshmanan HHS et al., 2022; Barroeta AW et al., 2024). The reaction is further supported by studies using angiotensin II–infused mice, demonstrating that GPIbα-dependent, platelet-localized FXI is essential for thrombin-FXIa feedback activation in vivo (Kossmann S et al., 2017). These findings link FXI-dependent thrombin propagation on platelets with vascular inflammation and arterial hypertension (Kossmann S et al., 2017).
FXI, when bound to the cell surface, is converted to activated factor XI (FXIa) through a proteolytic cleavage at Arg387-Ile388 within its protease domain. In the body, this reaction occurs on the surfaces of activated platelets via interactions of FXI with platelet receptors such as GPIb (GPIb:V:IX), glycoprotein IV (CD36), and apolipoprotein E receptor 2 (ApoER2) (Baglia FA et al., 2004a, b; White-Adams TC et al., 2009; Emsley J et al., 2010; Kossmann S et al., 2017; Mohammed BM et al., 2018; Reitsma SE et al., 2021). Binding to the platelet surface appears to protect FXIa from platelet-derived inhibitors (Reitsma SE et al., 2021). Alternatively, FXI can be activated upon binding to negatively charged surfaces, such as polyphosphate secreted from the dense granules of activated platelets (Choi SH et al., 2011; Geng Y et al., 2013). Activation of FXI can be catalyzed by factor XIIa, initiating fibrin clot formation. However, the efficient activation of larger quantities of FXI, needed to propagate the blood clotting process, appears to be mediated by thrombin (FIIa) (Gailani D and Broze GJ 1993; Naito K and Fujikawa K 1991; von dem Borne PA et al., 1995; Oliver JA et al. 1999; Monroe DM et al. 2002; Kravtsov DV et al., 2009; Matafonov A et al., 2011). Additionally, FXIa can be generated via autoactivation (Wu W et al., 2008).
Cleavage of FXI induces a conformational change that exposes the factor IX interaction site in the A3 domain of FXIa, enabling it to activate FIX (Gailani D et al., 2014; reviewed by Lira AL et al., 2024). Once activated, FXIa converts factor IX to FIXa, which subsequently activates FX, amplifying thrombin generation in a positive feedback loop.
Some direct oral anticoagulant (DOAC) drugs are potent, competitive direct thrombin inhibitors (DTIs). They reversibly and specifically bind both clot-bound and free thrombin (unlike warfarin or heparin), as well as inhibiting thrombin-induced platelet aggregation. These drugs can be synthetic organic compounds (dabigatran, argatroban) or recombinant peptides (lepirudin, bivalirudin, desirudin). Dabigatran (brand name Pradexa) is formulated as a lipophilic prodrug, dabigatran etexilate, to promote gastrointestinal absorption before it is metabolised to the active drug. The kidneys excrete the majority (80%) of unchanged drug (Stangier J et al. 2007). Argatroban is a synthetic inhibitor of thrombin derived from L-arginine, which has a relatively short period of binding only to thrombin’s active site (Hursting MJ et al. 1997). It is given intravenously and is metabolised in the liver. Because of its hepatic metabolism, it may be used in patients with renal dysfunction. Lepirudin (brand name Refludan) is a recombinant hirudin derived from yeast cells (Weitz JI et al. 1990). Hirudin is a naturally occurring anticoagulant produced by the salivary glands of medicinal leeches. Bivalirudin (brand name Angiomax, Angiox) is a synthetic analog of hirudin, with a shorter period of binding to thrombin (Gladwell TD 2002). Desirudin (brand name Iprivask) is another recombinant hirudin derivative that directly inhibits free and fibrin-bound thrombin (Graetz TJ et al. 2011). Melagatran is the active drug formed from the prodrug ximelagatran and is a competitive and rapid inhibitor of thrombin (Gustafsson D et al. 1998). DuP 714 is a potent and specific thrombin inhibitor (Chiu AT et al. 1991).
Inputs: factor XI:GPIb-IX-V complex
Outputs: factor XIa:GPIb:GPIX:GPV complex
Takes place in: plasma membrane
Enzyme or catalyst: FIIa [extracellular region], serine-type endopeptidase activity (EC 3.4.21.-)
Inhibited by: SERPINE2:GAG:activated thrombin (factor IIa) | Factor IIa inhibitors:IIa [extracellular region] | Extracellular thrombin inactivating complexes [extracellular region]
Where:
  factor XIa:GPIb:GPIX:GPV complex = complex of GPIb-IX-V, factor XIa
  factor XIa = complex of 2 F11, 2 F11(388-625)
  FIIa = complex of 6 Ca2+, F2(364-622), F2(315-363)
  SERPINE2:GAG:activated thrombin (factor IIa) = complex of activated thrombin (factor IIa), SERPINE2:GAG
  activated thrombin (factor IIa) = complex of 6 Ca2+, F2(364-622), F2(315-363)
  SERPINE2:GAG = complex of 2 SERPINE2, GAG
  GAG = glycosaminoglycan
  Factor IIa inhibitors:IIa = any of Factor IIa inhibitors (compounds):IIa, Factor IIa inhibitors (peptide):IIa
  Factor IIa inhibitors (compounds):IIa = complex of FIIa, Factor IIa inhibitors (compounds)
  Factor IIa inhibitors (compounds) = any of argatroban, dabigatran, melagatran, DUP-714
  argatroban = argatroban [Guide to Pharmacology:6385]
  dabigatran = dabigatran [Guide to Pharmacology:6380]
  melagatran = melagatran [Guide to Pharmacology:6382]
  DUP-714 = Dup-714 [Guide to Pharmacology:8760]
  Factor IIa inhibitors (peptide):IIa = complex of Factor IIa inhibitors (peptide), FIIa
  Factor IIa inhibitors (peptide) = any of bivalirudin (6470), desirudin (6458), lepirudin (6469)
  Extracellular thrombin inactivating complexes = any of activated thrombin (factor IIa):SERPIND1, thrombin:cleaved SERPINC1, SERPINA5:Activated protein C
  activated thrombin (factor IIa):SERPIND1 = complex of FIIa, SERPIND1
  thrombin:cleaved SERPINC1 = complex of FIIa, cleaved SERPINC1
  cleaved SERPINC1 = complex of SERPINC1(426-464), SERPINC1(33-425)
  SERPINA5:Activated protein C = complex of SERPINA5, Activated protein C
  Activated protein C = complex of 8xCbxE-3D-PROC(43-197), Ca2+, PROC(212-461)
  8xCbxE-3D-PROC(43-197): with L-gamma-carboxyglutamic acid at 71, L-gamma-carboxyglutamic acid at 68, L-gamma-carboxyglutamic acid at 67, L-gamma-carboxyglutamic acid at 62, L-gamma-carboxyglutamic acid at 61, L-gamma-carboxyglutamic acid at 58, L-gamma-carboxyglutamic acid at 56, L-gamma-carboxyglutamic acid at 49, (2S,3R)-3-hydroxyaspartic acid at 113
Evidence (PubMed): 7579397, 9469622, 11833835, 36940715, 15317813, 21932952, 12231555, 21976677, 35352494, 38242207, 28148841, 17506785, 8338946, 9888880, 19661487, 24118982, 18441012, 20110423, 33471623, 2019570, 19351955, 9459334, 34923393, 1930190, 29223926, 15375170, 21527525, 2384594
Next: step 6
Leads on, in another pathway, to: factor XIa binds PAI-1 (in Regulation of clotting cascade); activation of factor IX (kallikrein catalyst) (in FXIIa, PKa activate coagulation factors); factor XIa binds C1 Inh (in Regulation of clotting cascade); factor XIa binds PN2 (in Regulation of clotting cascade)

Reaction 6: activation of factor IX (factor XIa catalyst)
Mature factor IX (FIX) is secreted and circulates in the plasma as an inactive 57kDa zymogen form F9(47-461). Activation of FIX involves cleavage of two peptide bonds, at arginine 191 (R191-A192, the α-cleavage) and at arginine 226 (R226-V227, the β-cleavage), releasing an activation peptide (A192-R226) (Di Scipio RG et al. 1978; Zögg T & Brandstetter H 2009). The activation peptide has no known function. During the amplification phase of coagulation, this calcium-dependent reaction is catalyzed by factor XIa (FXIa), bound to platelet glycoprotein (GP) Ib:IX:V on the platelet cell surface (Osterud B et al. 1978; Gailani D et al. 2001; Geng Y et al. 2012). Structural studies suggest that both activation of factor XI and binding it to FIX induce conformational changes at the interface between the catalytic and the apple domains of the activated FXIa. The conformational changes of FXIa increase the accessibility to the apple 3 (A3) domain to enable FIX binding (Geng Y et al. 2012; Bar Barroeta A et al. 2019). FIX activation is ordered. FIX first binds to the FXIa A3 domain followed by engagement at the protease active site and cleavage of the R191-Al192 bond (Geng Y et al. 2012, 2013; Gailani D et al. 2014). The cleavage after R191 facilitates cleavage of the R226-V227 bond, forming the activated FIXa (also known as factor IXaβ). Catalytic efficiency for the second cleavage by FXIa is 7-fold greater than for the first cleavage, explaining the low accumulation of the α-cleavage product of FIX (Wolberg AS et al. 1997; Smith SB et al. 2008; Geng Y et al. 2012; Mohammed BM et al. 2018). Activated FIXa comprises an N-terminal light chain and a C-terminal heavy chain held together by a disulphide bridge between cysteine resides 178 and 335 (Di Scipio RG et al. 1978; Zögg T & Brandstetter H 2009). The X-ray structure of the FIXa EGF2/protease domain at 1.37 A revealed that a Na+-binding site in association with Ca²⁺-binding site contributed to stabilization of the FIXa protease domain (Vadivel K et al. 2019).
Inputs: 12xCbxE-3D-F9(47-461)
Outputs: factor IXa + F9(192-226)
Takes place in: extracellular region
Enzyme or catalyst: factor XIa:GPIb:GPIX:GPV complex [plasma membrane], serine-type endopeptidase activity (EC 3.4.21.-)
Activators (+): Ca2+
Where:
  factor IXa = complex of HC-C335-F9(227-461), 12xCbxE-3D-HC-C178-F9(47-191)
  HC-C335-F9(227-461): with L-cystine (cross-link) at 335
  12xCbxE-3D-HC-C178-F9(47-191): with L-gamma-carboxyglutamic acid at 86, L-gamma-carboxyglutamic acid at 82, L-gamma-carboxyglutamic acid at 79, L-gamma-carboxyglutamic acid at 76, L-gamma-carboxyglutamic acid at 73, L-gamma-carboxyglutamic acid at 72, L-gamma-carboxyglutamic acid at 67, L-gamma-carboxyglutamic acid at 66, L-gamma-carboxyglutamic acid at 63, L-gamma-carboxyglutamic acid at 61, L-gamma-carboxyglutamic acid at 54, L-gamma-carboxyglutamic acid at 53, (2S,3R)-3-hydroxyaspartic acid at 110, L-cystine (cross-link) at 178
Evidence (PubMed): 681330, 31519061, 24759143, 22961984, 18192270, 29223926, 23617568, 9100000, 30725510, 11342438, 659613, 20004170
Follows, from another pathway: factor XI:platelet glycoprotein (GP) Ib:IX:V complex -> factor XIa:platelet glycoprotein (GP) Ib:IX:V complex (XIIa catalyst) (in FXIIa, PKa activate coagulation factors)
Next: step 7

Reaction 7: factor VIIIa + factor IXa -> factor VIIIa:factor IXa
Factors VIIIa (FVIIIa) and FIXa associate on membrane surfaces to form FVIIIa:FIXa, the so-called "tenase" (or X-ase) complex, which catalyzes the conversion of factor X (FX) to its activated form, FXa (reviewed by Stoilova-McPhie S 2021; Childers KC et al., 2022; Bos MHA et al., 2024). FVIIIa acts as a cofactor significantly enhancing the catalytic efficiency of FIXa on FX (Mutucumarana VP et al., 1992; Fay PJ 2004, 2006). In the absence of FVIIIa, FIXa activity is minimal due to an autoinhibitory loop in its catalytic domain (Kolkman JA & Mertens K 2000; Sichler K et al., 2003; Zögg T et al., 2009; Freato N et al., 2021). Binding with FVIIIa induces structural rearrangements in this loop through an allosteric mechanism, enabling efficient substrate interaction (Zögg T et al., 2009). The FVIIIa A2 and A3 domains of FVIIIa bind the catalytic domain of FIXa, while interactions between the FVIIIa C2 domain and the FIXa Gla domain further stabilize the complex on the surface (Fay PJ et al., 1994; O'Brien LM et al., 1995; Lenting PJ et al., 1996; Bajaj SP et al., 2001; Blostein MD et al., 2003; Jenkins PV et al., 2004; Ngo JC et al., 2008). Calcium ions and the phospholipid bilayer also contribute to this stabilization. In vitro, negatively charged phospholipids can provide an appropriate surface. In the body, the surface is provided by the plasma membranes of activated platelets (Gilbert GE and Arena AA 1996; Gilbert GE 2019).
Inputs: F9a + factor VIIIa
Outputs: factor VIIIa:factor IXa
Takes place in: plasma membrane
Activators (+): Ca2+ [extracellular region]
Where:
  F9a = complex of HC-335-F9(227-461), 12xCbxE-3D-HC-C178-F9(47-191)
  HC-335-F9(227-461): with L-cystine (cross-link) at 335
  factor VIIIa = complex of F8(392-759), F8(20-391), F8(1709-2351)
  factor VIIIa:factor IXa = complex of F9a, factor VIIIa
Evidence (PubMed): 35722946, 12782629, 16513527, 29866493, 8051150, 33252728, 20004170, 14684146, 1512240, 15109268, 18400180, 8626656, 10858287, 33687765, 12444082, 38996207, 11278963, 8567641, 7592960
Follows, from another pathway: TF:FVIIa:FIXa ->TF:FVIIa + FIXa (in Initiation of coagulation cascade)
Next: step 8
Leads on, in another pathway, to: Defective factor IX causes thrombophilia (in Defective factor IX causes thrombophilia)

Reaction 8: activation of factor X by VIIIa:IXa
In the presence of Ca²⁺ and phospholipids, factor IXa (FIXa) forms a complex with factor VIIIa, known as "tenase" or "X-ase" complex, which catalyzes the formation of activated factor X (FXa) with high efficiency (Fang H et al., 2019; Freato N et al., 2021; Childers KC et al., 2022; Bos MHA et al., 2024). The amino terminal part of the heavy chain of FX, the FX activation peptide (183-234), is released (this peptide has no known function) (Rawala-Sheikh R et al., 1990; Panteleev MA et al., 2004). The binding of Na+ to FIXa enhances its protease activity (Schmidt AE et al., 2005; Vadivel K et al., 2019). Studies using physiologic surfaces provide evidence for coordinated binding interactions of the enzyme, cofactor and substrate to discrete surface structures. For example, the presence of both active site-modified FIXa and FX increased both the number and the affinity of binding sites on activated platelets for FVIIIa (Ahmad SS and Walsh PN, 2002; Ahmad S, 2003).
Inputs: 20 Ca2+ + factor X
Outputs: factor Xa + F10(183-234)
Takes place in: extracellular region
Enzyme or catalyst: factor VIIIa:factor IXa [plasma membrane], serine-type endopeptidase activity (EC 3.4.21.-)
Inhibited by: FVIIIa:FIXa:PROS1 [plasma membrane] (active unit: 11xCbxE-PROS1)
Where:
  factor X = complex of F10(183-488), 11xCbxE-3D-F10(41-179)
  11xCbxE-3D-F10(41-179): with L-gamma-carboxyglutamic acid at 79, L-gamma-carboxyglutamic acid at 72, L-gamma-carboxyglutamic acid at 69, L-gamma-carboxyglutamic acid at 66, L-gamma-carboxyglutamic acid at 65, L-gamma-carboxyglutamic acid at 60, L-gamma-carboxyglutamic acid at 59, L-gamma-carboxyglutamic acid at 56, L-gamma-carboxyglutamic acid at 54, L-gamma-carboxyglutamic acid at 47, L-gamma-carboxyglutamic acid at 46, (2S,3R)-3-hydroxyaspartic acid at 103
  factor Xa = complex of 20 Ca2+, 11xCbxE-3D-F10(41-179), F10(235-488)
  FVIIIa:FIXa:PROS1 = complex of 11xCbxE-PROS1, factor VIIIa:factor IXa
  11xCbxE-PROS1: with L-gamma-carboxyglutamic acid at 77, L-gamma-carboxyglutamic acid at 73, L-gamma-carboxyglutamic acid at 70, L-gamma-carboxyglutamic acid at 67, L-gamma-carboxyglutamic acid at 66, L-gamma-carboxyglutamic acid at 61, L-gamma-carboxyglutamic acid at 60, L-gamma-carboxyglutamic acid at 57, L-gamma-carboxyglutamic acid at 55, L-gamma-carboxyglutamic acid at 48, L-gamma-carboxyglutamic acid at 47
Evidence (PubMed): 12220193, 14629468, 31077577, 15913649, 30725510, 35255502, 2110473, 33687765, 38996207, 15104540
Next: step 9

Reaction 9: factor Va + factor Xa -> Va:Xa complex (prothrombinase)
In the presence of calcium ions (Ca²⁺), factor Va (FVa) and factor Xa (FXa) associate on a membrane surface to form the prothrombinase complex, FVa:FXa. Formation of this complex significantly enhances the proteolytic activity of FXa on prothrombin (FII) (Mann KG et al., 1988; reviewed by Stoilova-McPhie S, 2021). The activation of both FV and FX, as well as the formation of the FVa:FXa complex, are crucial steps in the initiation, amplification, and propagation phases of coagulation. During the initiation phase, zymogen FX associates with the tissue factor (TF):FVIIa complex, which converts FX to FXa on the membrane surfaces of TF-bearing cells, such as fibroblasts and pericytes (Norledge BV et al., 2003; Venkateswarlu D et al., 2003; reviewed in Vadivel K & Bajaj SP, 2012). In the amplification and propagation phases, large amounts of FXa are generated by the FIXa:FVIIIa complex (the tenase complex), which converts FX to FXa on the platelet surface (reviewed by Hoffman M 2003; O'Donnell JS et al., 2019). Activation of procofactor FV is catalyzed by both FXa and trace amounts of thrombin during the initiation phase of coagulation (Monkovic DD & Tracy PB, 1990; Brummel KE et al., 2002; Orfeo T et al., 2004; Schuijt TJ et al., 2013; reviewed by Camire RM & Bos MHA, 2009). Subsequently, large amounts of thrombin produced during the amplification and propagation phases further convert FV to FVa (Corral-Rodríguez MA et al., 2011; reviewed by Hoffman M 2003; O'Donnell JS et al., 2019). Proteolytic cleavage of FV removes the inhibitory B domain, exposing FXa-binding sites within the A2 domain of FV (Steen M et al., 2002, 2008; Kalafatis M & Beck DO, 2002; Gale AJ et al., 2007; Bos MHA & Camire RM, 2012; Bunce MW et al., 2013; Schreuder M et al., 2019; Ruben EA et al., 2021, 2022; Di Cera E 2022). This cleavage, specifically at Arg1573, increases the binding affinity of FVa for FXa with dissociation constant (Kd) value within the nanomolar range (Steen M & Dahlbäck B 2002; Bunce MW et al., 2013; Gantseva AR et al., 2024). Additionally, FVa binding to the protease domain of FXa is believed to optimize the enzyme's catalytic activity and substrate binding (Yang L et al., 2008; Di Cera E 2022; Ruben EA et al., 2022). The presence of negatively charged phospholipid in the membrane greatly facilitates formation of the FVa:FXa complex, a feature that may contribute to FVa:FXa localization (Qureshi SH et al., 2009; Gantseva AR et al., 2024; reviewed by Protty MB et al., 2022), as such phospholipids are normally found on the cytosolic face of the plasma membrane (Devaux PF 1992), but could be exposed to the extracellular space following platelet activation or mechanical injury to endothelial cells. The calcium-dependent binding of FVa to phosphatidylserine (PS)-rich membranes is mediated by the C1 and C2 domains of FVa (Peng W et al., 2005; Majumder R et al., 2008; Ruben EA et al., 2022; Ohkubo YZ et al., 2024), while FXa binds via its Gla domain (Qureshi SH et al., 2009; Muller MP et al., 2017; Paul D & Morrissey JH, 2022; Ruben EA et al., 2022).
Inputs: factor Xa [extracellular region] + factor Va [extracellular region]
Outputs: Va:Xa [plasma membrane]
Where:
  factor Va = complex of Ca2+, F5(29-737), F5(1574-2224)
  Va:Xa = complex of factor Va, FXa
  FXa = complex of F10(235-488), 20 Ca2+, 11xCbxE-3D-F10(41-179)
Evidence (PubMed): 18502757, 35427420, 12163491, 1525472, 18457426, 2322551, 34894064, 17553804, 35440201, 31102425, 19378973, 12384508, 12379114, 18587009, 15670043, 30919939, 3052293, 12570161, 22652793, 23817575, 28782177, 14697207, 14750502, 14579355, 36349261, 38766652, 12070020, 33252728, 22707727, 24014022, 33684942, 21555742, 14982929, 39142600, 19765210
Follows, from another pathway: TF:FVIIa:FXa ->TF:FVIIa + FXa (in Initiation of coagulation cascade); FVa intermediate -> FVa (in Initiation of coagulation cascade)
Next: step 10

Reaction 10: FII -> FIIa + FII activation peptide (FVa:FXa catalyst)
Factor Xa (FXa), a cleavage product of coagulation factor X (encoded by the F10 gene), is a vitamin K-dependent glycoprotein able to convert prothrombin (FII) to thrombin (FIIa) during the blood clotting process (Mann KG et al. 1988, 2003; Orfeo T et al. 2004; Stojanovski BM et al., 2024). Calcium ions (Ca2+)-dependent association of FXa with the cofactor FVa on a cell surface greatly increases the ability of FXa to rapidly convert prothrombin (FII) to thrombin (FIIa) (Qureshi SH et al. 2009). The conversion to thrombin entails cleavage at R271 in Lnk3 and R320 in the A chain, along two alternative pathways generating the intermediates prethrombin-2 (cleavage at R271 first) or meizothrombin (cleavage at R320 first) (Krishnaswamy S 2013; Schreuder M et al., 2019; Ruben EA et al., 2022; Di Cera E et al. 2022). An additional autoproteolytic cleavage at R284 produces thrombin. The presence of FVa, in vitro, promotes activation along the meizothrombin pathway. In the absence of FVa, activation proceeds along the prethrombin-2 pathway (Krishnaswamy S 2013; Stojanovski BM et al., 2024).
FXa is a target for direct oral anticoagulant (DOAC) drugs that are direct FXa inhibitors (the so-called 'xabans') and used in the treatment and prevention of thromboembolic disorders (Galanis T et al. 2014). Rivaroxaban (brand name Xarelto) binds to and inhibits both free factor Xa and factor Xa bound in the prothrombinase complex (Va:Xa) (Roehrig S et al. 2005). Rivaroxaban was the first medically approved drug of this class (Abrams PJ & Emerson CR 2009, Misselwitz F et al. 2011). In patients with non-valvular atrial fibrillation, 'xabans' appears to be as effective as warfarin in preventing nonhemorrhagic strokes and embolic events (Patel MR et al. 2011, Gomez-Outes A et al. 2013). The most serious side-effect of rivaroxaban is GI bleeding, and with there being no antidote for rivaroxaban, bleeding events can be difficult to manage (Siegal D et al. 2014). Other 'xabans' such as apixaban (Bhanwra S & Ahluwalia K 2014), edoxaban (Minor C et al. 2015), eribaxaban (Bondarenko M et al. 2013) and betrixaban (Zhang P et al. 2009) share a similar mechanism of action to rivaroxaban (Nutescu EA et al. 2016). Unlike warfarin, the 'xabans' exhibit a predictable dose response and do not require routine coagulation monitoring.
Inputs: 10xCbxE-F2
Outputs: FIIa + 10xCbxE-F2(44-327)
Takes place in: extracellular region
Enzyme or catalyst: Va:Xa [plasma membrane], serine-type endopeptidase activity (EC 3.4.21.-)
Inhibited by: Va:Xa:Factor Xa inhibitors [plasma membrane]
Where:
  10xCbxE-F2: with L-gamma-carboxyglutamic acid at 75, L-gamma-carboxyglutamic acid at 72, L-gamma-carboxyglutamic acid at 69, L-gamma-carboxyglutamic acid at 68, L-gamma-carboxyglutamic acid at 63, L-gamma-carboxyglutamic acid at 62, L-gamma-carboxyglutamic acid at 59, L-gamma-carboxyglutamic acid at 57, L-gamma-carboxyglutamic acid at 50, L-gamma-carboxyglutamic acid at 49
  10xCbxE-F2(44-327): with L-gamma-carboxyglutamic acid at 75, L-gamma-carboxyglutamic acid at 72, L-gamma-carboxyglutamic acid at 69, L-gamma-carboxyglutamic acid at 68, L-gamma-carboxyglutamic acid at 63, L-gamma-carboxyglutamic acid at 62, L-gamma-carboxyglutamic acid at 59, L-gamma-carboxyglutamic acid at 57, L-gamma-carboxyglutamic acid at 50, L-gamma-carboxyglutamic acid at 49
  Va:Xa:Factor Xa inhibitors = complex of Factor Xa inhibitors, Va:Xa
  Factor Xa inhibitors = any of apixaban, betrixaban, edoxaban, Xarelto, eribaxaban
  apixaban = apixaban [Guide to Pharmacology:6390]
  betrixaban = betrixaban [Guide to Pharmacology:9602]
  edoxaban = edoxaban [Guide to Pharmacology:7575]
  Xarelto = rivaroxaban [Guide to Pharmacology:6388]
  eribaxaban = eribaxaban [Guide to Pharmacology:7408]
Evidence (PubMed): 24385535, 25855704, 23683607, 25352938, 35427420, 38963494, 24455237, 36349261, 12524220, 23809130, 31102425, 19170587, 16161994, 24554904, 19378973, 19297154, 21434944, 14982929, 3052293, 26780737, 21830957
Next: step 12, step 5, step 11
Leads on, in another pathway, to: factor XIII -> factor XIII cleaved tetramer + 2 factor XIII A activation peptides (in Fibrin formation); activated thrombin (factor IIa) + thrombomodulin -> activated thrombin:thrombomodulin (in Regulation of clotting cascade); activated thrombin (factor IIa) + SERPINC1:HS -> thrombin:SERPINC1:HS (in Regulation of clotting cascade); fibrinogen -> fibrin monomer + 2 fibrinopeptide A + 2 fibrinopeptide B (in Fibrin formation); F8 variant is not cleaved by thrombin (in Defective F8 cleavage by thrombin)